A compound

Properties
- Formula: C28H38O6
- Exact mass: 470.2668
- Mol weight: 470.5977

Classification
- Lipids > PK  Polyketides > PK13 Aromatic polyketides > PK1311 Benzopyranoids

Name of this compound: Stigmatellin X
KEGG compound C12149

Cross-references
- PubChem: 14296
- ChEBI: 32156
- NIKKAJI: J2.474.279B
